Relations of Homo sapiens MIR663A in Comparative Toxicogenomics Database, through Pathway Commons

MIR663A is affected by 17beta-estradiol [PMID 22403704, 23019147]; DDT [PMID 22403704]; Licochalcone B [PMID 33647349]; N-acetylsphingosine [PMID 20145152]; Resveratrol [PMID 20637737, 22016468, 23557933]; acrolein [PMID 24812010]; biphenyl-4-amine [PMID 24857880]; bisphenol A [PMID 22403704, 30903817]; cadmium dichloride [PMID 20145152]; chromium(6+) [PMID 35101437]; cisplatin [PMID 20145152]; clopidogrel [PMID 33208005]; genistein [PMID 23019147]; progesterone [PMID 22950660]; sodium arsenite [PMID 29207610]; toluene [PMID 28245982].